Simultaneous augmentation of muscle and bone by locomomimetism through calcium-PGC-1A signaling
Simultaneous augmentation of muscle and bone by locomomimetism through calcium-PGC-1α signaling. Takehito Ono, et al. Bone Res. 2022;10:52. PMC9345981, F7

LAMZ augments muscle and bone by mimicking calcium signaling to induce PGC-1α. Schematic of LAMZ function in the augmentation of muscle and bone. Exercise increases the calcium concentration in muscle and bone cells, inducing calcium signaling. Under this signaling, PGC-1α and Mef2c are activated and reciprocally drive their expression. Mitochondriogenic, myogenic and osteogenic genes are induced as well, together augmenting the muscle and bone. Thus, LAMZ facilitates the calcium signaling pathway and restores locomotor fitness

Candidate Homo sapiens genes, from OCR of the figure and alias matching: REST, PPARGC1A, MEF2C
